Curated chemical-gene interactions, Comparative Toxicogenomics Database
Organism: Mus musculus

Effects on cell and tissue processes:
- the compound results in increased apoptotic process, in Spleen, T-Lymphocytes, Cells, Cultured (PMID 28189478)

Compound: rosarin (MeSH C529149)
